Target: CACNA1B
Organism: Homo sapiens
Identifier: Q00975
Protein name: Voltage-dependent N-type calcium channel subunit alpha-1B

Regulation collected from pathway and interaction resources:
STX3 (Syntaxin-3) inhibits CACNA1B [CA1, Cui2007, Wang; PMID 10692440, 10844004, 7993624, 8524397, 8559250, 9278528]
GNB2 (Guanine nucleotide-binding protein G(I)/G(S)/G(T) subunit beta-2) inhibits CACNA1B [CA1; PMID 10692440, 11086994, 9009193]
CAMK2A (Calcium/calmodulin-dependent protein kinase type II subunit alpha) activates (majority of sources) or inhibits CACNA1B [CA1, Cui2007, SIGNOR, Wang, iPTMnet; PMID 9278528, 16982421]
PRKCA (Protein kinase C alpha type) activates CACNA1B [CA1, Cui2007, Wang; PMID 8380626, 9278528]
ANK2 (Ankyrin-2) activates CACNA1B [SIGNOR; PMID 24394417]
DNAJC5 (DnaJ homolog subfamily C member 5) inhibits CACNA1B [CA1, Cui2007, Wang; PMID 11086994]
GNB1+GNG2 complex inhibits CACNA1B [SIGNOR; PMID 20655485]
Signalling regulators without a cited paper, each acts on CACNA1B: CASK [PhosphoPoint]; MAPK1, MAPK3, PRKACA [iPTMnet]
Signalling regulators without a cited paper, each activates CACNA1B: CNR1 [Wang]
Signalling regulators without a cited paper, each inhibits CACNA1B: GSS, PRNP [KEGG]; SNAP25 [Cui2007, Wang]; STX1A [KEGG, KEGG-MEDICUS, Wang]
Phosphorylation at Ser2120 by CAMK2A [SIGNOR; PMID 16982421]
Binding partners, no direction known: APBA1 [HPRD, SPIKE; PMID 10455105, 12177192, 16007100]; CACNA2D1 [HINT, Wang; PMID 34234349, 34731621]; CACNB1 [HINT, Wang; PMID 34731621]; CACNB3 [HINT, HPRD, Wang; PMID 34234349, 12161429]; PDLIM5 [HPRD, SPIKE; PMID 12665800, 16713569]; PPM1A [HPRD, Wang; PMID 15728831]

Intercellular roles and location: intracellular, ion channel, receptor, transmembrane, transporter